# MYLK (myosin light chain kinase)

Organism: Gallus gallus
Source: PhosphoSitePlus regulatory sites

Modified sites with a known effect (2):
- S140 phosphorylation: KTPGGRLsVPPVEHR | function: molecular association, regulation | protein binding: ACTB (disrupted) | note: in vitro the single S149D mutation reduced N27-157 association with F-actin | PMID 26567572
- S149 phosphorylation: PPVEHRPsIWGESPP | function: molecular association, regulation | protein binding: ACTB (disrupted) | note: in vitro the single S149D mutation reduced N27-157 association with F-actin | PMID 26567572

Protein type: EC 2.7.11.18; KINASE; Kinase, protein; Protein kinase, CAMK; Protein kinase, Ser/Thr (non-receptor)
UniProt: P11799
